Sertraline
Mesocricetus auratus, Comparative Toxicogenomics Database, MeSH D020280

Effects on cell and tissue processes:
- Sertraline results in decreased viral entry into host cell, in Kidney, Fibroblasts, Cell Line (PMID 29033372)
